MNXR151400: Dihydroneopterin aldolase

Reaction: a 7,8-dihydroneopterin = 6-hydroxymethyl-7,8-dihydropterin + glycolaldehyde
Mass and charge balanced.
EC numbers: 4.1.2.25 (dihydroneopterin aldolase)

The same reaction in each source database:
- BiGG DHNPA (Dihydroneopterin aldolase): Glycolaldehyde + H+ + 2 Amino 4 hydroxy 6 hydroxymethyl 7 8 dihydropteridine C7H9N5O2 = Dihydroneopterin
- BiGG DHNPA2r (Dihydroneopterin aldolase reversible): 6-hydroxymethyl dihydropterin + Glycolaldehyde = Dihydroneopterin
- BiGG DHNPA_1 (Dihydroneopterin aldolase): Glycolaldehyde + 2 Amino 4 hydroxy 6 hydroxymethyl 7 8 dihydropteridine C7H9N5O2 = Dihydroneopterin
- BiGG DHNPAm (Dihydroneopterin aldolase): 2 Amino 4 hydroxy 6 hydroxymethyl 7 8 dihydropteridine C7H9N5O2 + Glycolaldehyde + H+ = Dihydroneopterin
